Fosfonet (cpd03385) in ModelSEED biochemistry

formula C2H3O5P, charge -2, mass 137.0; SMILES O=C([O-])CP(=O)([O-])O; InChIKey XUYJLQHKOGNDPB-UHFFFAOYSA-L

Synonyms: (hydroxyphosphinato)acetate; Phosphonoacetate; Phosphonoacetic acid; phosphonoacetate

KEGG C05682; MetaCyc CPD-764; ChEBI 57488

Formed in:
- Phosphonoacetaldehyde => Fosfonet (rxn02965)
- H+ [outside] + Fosfonet [outside] <=> H+ [inside] + Fosfonet [inside] (rxn05726)
- H2O + NAD + Phosphonoacetaldehyde => NADH + 2 H+ + Fosfonet (rxn22959, EC 1.2.1.-)
Consumed in:
- H2O + Fosfonet => Phosphate + Acetate + H+ (rxn00228, EC 3.11.1.2)